Nucleotide Metabolism, Oncogene-Induced Senescence and Cancer
Nucleotide Metabolism, Oncogene-Induced Senescence and Cancer. Katherine M. Aird, et al. Cancer Lett. ;356(2):204-210. PMC4115046, Figure 1

Oncogene-induced senescence begins with activation of an oncogene in a primary (normal) mammalian cell. This upregulates the repressive E2F7, which inhibits transcription of the RRM2 gene. Inhibition of RRM2 leads to a significant decrease in dNTP levels. This leads to two outcomes: 1) replication stress and accumulation of DNA damage; and 2) upregulation of p16 through an unknown mechanism. Replication stress and DNA damage accumulation activates the DNA damage response (DDR), in particular p53. p53 activation positively feeds back by further increasing E2F7 activity. Sustained activation of p53 induces high expression of p21, which helps facilitate cell cycle arrest. DNA damage can also lead to cell cycle arrest independent of p53 and p21 status. Upregulation of p16 inhibits cyclin-dependent kinases (CDKs), which relieves their inhibition of pRb. pRb can then repress E2F1 activity, which leads to more E2F7 binding to repress RRM2 transcription. Decreased E2F1 also leads to a cell cycle exit through a decrease in transcription of numerous cell cycle-related genes. These pathways all act in concert to establish and maintain the stable senescence-associated cell cycle exit.

Candidate Homo sapiens genes, from OCR of the figure and alias matching: DDR1, DDR2, TP53, RRM2
